RHEA:62552: a beta-D-glucosylceramide + UDP-alpha-D-galactose = a beta-D-galactosyl-(1->4)-beta-D-glucosyl-(1<->1)-ceramide + UDP + H(+)

Left side:
- a beta-D-glucosylceramide [β-D-glucosylceramide]: CHEBI:83264; formula C10H17NO8R2, charge 0; SMILES *C(=O)N[C@@H](CO[C@@H]1O[C@H](CO)[C@@H](O)[C@H](O)[C@H]1O)[C@@H](*)O
- UDP-alpha-D-galactose [UDP-α-D-galactose(2−)]: CHEBI:66914; formula C15H22N2O17P2, charge -2; SMILES O=c1ccn([C@@H]2O[C@H](COP(=O)([O-])OP(=O)([O-])O[C@H]3O[C@H](CO)[C@H](O)[C@H](O)[C@H]3O)[C@@H](O)[C@H]2O)c(=O)[nH]1
Right side:
- a beta-D-galactosyl-(1->4)-beta-D-glucosyl-(1<->1)-ceramide [β-D-galactosyl-(1→4)-β-D-glucosyl-(1↔1)-ceramide]: CHEBI:79208; formula C16H27NO13R2, charge 0; SMILES *C(=O)N[C@@H](CO[C@@H]1O[C@H](CO)[C@@H](O[C@@H]2O[C@H](CO)[C@H](O)[C@H](O)[C@H]2O)[C@H](O)[C@H]1O)[C@@H](*)O
- UDP [UDP(3−)]: CHEBI:58223; formula C9H11N2O12P2, charge -3; SMILES O=c1ccn([C@@H]2O[C@H](COP(=O)([O-])OP(=O)([O-])[O-])[C@@H](O)[C@H]2O)c(=O)[nH]1
- H(+) [hydron]: CHEBI:15378; formula H, charge 1; SMILES [H+]
Reaction SMILES (left to right): *C(=O)N[C@@H](CO[C@@H]1O[C@H](CO)[C@@H](O)[C@H](O)[C@H]1O)[C@@H](*)O.O=C1C=CN([C@@H]2O[C@H](COP(=O)([O-])OP(=O)([O-])O[C@H]3O[C@H](CO)[C@H](O)[C@H](O)[C@H]3O)[C@@H](O)[C@H]2O)C(=O)N1>>*C(=O)N[C@@H](CO[C@@H]1O[C@H](CO)[C@@H](O[C@@H]2O[C@H](CO)[C@H](O)[C@H](O)[C@H]2O)[C@H](O)[C@H]1O)[C@@H](*)O.O=C1C=CN([C@@H]2O[C@H](COP(=O)([O-])OP(=O)([O-])[O-])[C@@H](O)[C@H]2O)C(=O)N1.[H+]
Status: approved, chemically balanced.
General form of 1 reaction(s):
- a beta-D-glucosyl-(1<->1')-N-acylsphing-4-enine + UDP-alpha-D-galactose = a beta-D-Gal-(1->4)-beta-D-Glc-(1<->1)-Cer(d18:1(4E)) + UDP + H(+) (RHEA:31495)

Enzymes curated in Swiss-Prot (10 proteins, 6 organisms):
- Bos taurus (Bovine): B4GALT1, Beta-1,4-galactosyltransferase 1 (P08037; physiological direction left-to-right; experimental; PMID:9405390); B4GALT3, Beta-1,4-galactosyltransferase 3 (Q5EA87; physiological direction left-to-right; by similarity)
- Homo sapiens (Human): B4GALT3, Beta-1,4-galactosyltransferase 3 (O60512; physiological direction left-to-right; experimental; PMID:9405390); B4GALT1, Beta-1,4-galactosyltransferase 1 (P15291; physiological direction left-to-right; by similarity)
- Cricetulus griseus (Chinese hamster) (Cricetulus barabensis griseus): B4GALT3, Beta-1,4-galactosyltransferase 3 (Q80WN8; physiological direction left-to-right; by similarity)
- Mus musculus (Mouse): B4galt1, Beta-1,4-galactosyltransferase 1 (P15535; physiological direction left-to-right; by similarity); B4galt3, Beta-1,4-galactosyltransferase 3 (Q91YY2; physiological direction left-to-right; by similarity)
- Pongo abelii (Sumatran orangutan) (Pongo pygmaeus abelii): B4GALT3, Beta-1,4-galactosyltransferase 3 (Q5NVN3; physiological direction left-to-right; by similarity)
- Rattus norvegicus (Rat): B4galt1, Beta-1,4-galactosyltransferase 1 (P80225; physiological direction left-to-right; by similarity); B4galt3, Beta-1,4-galactosyltransferase 3 (Q6P768; physiological direction left-to-right; by similarity)

Literature: PMID:9405390
